Organism: Glaesserella parasuis serovar 5 (strain SH0165) (Haemophilus parasuis)

Member: Acyl carrier protein, gene acpP (HAPS_1687), UniProt B8F7C3
  Location: Cytoplasm
  Function: Carrier of the growing fatty acid chain in fatty acid biosynthesis.
  Evidence for the pathway: by sequence model
Member: 3-hydroxydecanoyl-[acyl-carrier-protein] dehydratase, gene fabA (HAPS_2242), UniProt B8F8M2, EC 4.2.1.59, 5.3.3.14
  a (3R)-hydroxyacyl-[ACP] = a (2E)-enoyl-[ACP] + H2O [RHEA:13097]
  (3R)-hydroxydecanoyl-[ACP] = (2E)-decenoyl-[ACP] + H2O [RHEA:41860]
  (2E)-decenoyl-[ACP] = (3Z)-decenoyl-[ACP] [RHEA:23568]
  Location: Cytoplasm
  Function: Necessary for the introduction of cis unsaturation into fatty acids. Catalyzes the dehydration of (3R)-3-hydroxydecanoyl-ACP to E-(2)-decenoyl-ACP and then its isomerization to Z-(3)-decenoyl-ACP. Can catalyze the dehydratase reaction for beta-hydroxyacyl-ACPs with saturated chain lengths up to 16:0, being most active on intermediate chain length.
  Evidence for the pathway: by sequence model

Pathway: fatty acid biosynthesis (lipid metabolism) in Glaesserella parasuis serovar 5 (strain SH0165) (Haemophilus parasuis).
